Organism: Homo sapiens
Source: HGNC, mainclass

Members (3):
CISD1, CISD2, CISD3

Category: CDGSH iron sulfur domain containing